Pathway figure: Schematic model for the regulation of stability of platelet aggregation in response to thrombin
Paper: The roles and mechanisms of PAR4 and P2Y12/phosphatidylinositol 3-kinase pathway in maintaining thrombin-induced platelet aggregation. Chin-Chung Wu, et al. Br J Pharmacol. 2010 Oct;161(3):643-658. PMC2990161, F9

Caption: Schematic model for the regulation of stability of platelet aggregation in response to thrombin. PAR1 stimulation by thrombin induces transient Ca2+ and PKC signals, which are responsible for eliciting initial but reversible platelet aggregation. During platelet activation, ADP is released from platelets and then acts on the P2Y12 receptor to activate PI3K, which turns to recruit PDK-1 and contributes to maintenance of PKC activation. These events help to stabilize and maintain PAR1-mediated platelet aggregation. In addition, PAR4 stimulation by thrombin induces slow but prolonged Ca2+ and PKC signals, which are independent of the P2Y12/PI3K pathway, and thus provides additional support for maintaining irreversible platelet aggregation in response to thrombin. PAR, proteinase-activated receptor; PDK-1, phosphoinositide-dependent kinase-1; PI3K, phosphatidylinositol 3-kinase; PKC, protein kinase C.
